Pathway figure: Schematic, simplified overview on l‐tryptophan metabolism
Paper: Optimized psilocybin production in tryptophan catabolism‐repressed fungi. Slavica Janevska, et al. Microb Biotechnol. 2024 Nov;17(11). PMC11530996, F1
Text mining of the figure suggests these Homo sapiens genes: ATP8A2, WDTC1, ACSM3, TRPC4, CYP19A1

Caption: Schematic, simplified overview on l‐tryptophan metabolism. (A) Four‐enzyme psilocybin biosynthetic pathway, reconstituted in S. cerevisiae. (B) In S. cerevisiae, l‐tryptophan is deaminated to indole‐3‐pyruvic acid by the aminotransferases Aro8 and Aro9. A second catabolic route includes oxidative cleavage of the pyrrole ring of l‐tryptophan by the indoleamine‐2,3‐dioxygenase Bna2, to yield N‐formyl‐l‐kynurenine, that is a precursor for the biosynthesis of both kynurenic acid and quinolinic acid. The latter is required for nicotinamide adenine dinucleotide biosynthesis. (C) De novo biosynthesis of l‐tryptophan via the anthranilate phosphoribosyltransferase Trp4. l‐Ala, l‐alanine; l‐Glu, l‐glutamate; NAD+, nicotinamide adenine dinucleotide; PRPP, 5‐phospho‐α‐d‐ribose‐1‐diphosphate; SAH, S‐adenosyl‐l‐homocysteine; SAM, S‐adenosyl‐l‐methionine; α‐KG, α‐ketoglutaric acid
